MNXR114069: reaction in the MetaNetX namespace

Reaction: 3-[(2-aminoethyl)sulfanyl]-6-methyl-7-oxo-1-azabicyclo[3.2.0]heptane-2-carboxylic acid (MNXM147443) = Carbapenem biosynthesis intermediate 3 (MNXM147444)
Not balanced or not checked.

The same reaction in each source database:
- KEGG R10753: C20818 <=> C20822
- ModelSEED rxn40483: C20818 = 2 H+ + C20822
